MNXR137183: Delta(3,5)-Delta(2,4)-dienoyl-CoA isomerase

Reaction: trans-2,4-C14-CoA = trans-3,5-C14-CoA
Not balanced or not checked.
Compounds:
- trans-2,4-C14-CoA (MNXM13069; seedM:cpd16865)
- trans-3,5-C14-CoA (MNXM13086; seedM:cpd16868)

The same reaction in each source database:
- ModelSEED rxn12888 (Delta(3,5)-Delta(2,4)-dienoyl-CoA isomerase; DCI1_4): trans-3,5-C14-CoA = trans-2,4-C14-CoA
